HTD (cpd31466) in ModelSEED biochemistry

formula C17H17N5O2, charge 0, mass 323.354; SMILES O=C1NC(Cc2c[nH]c3ccccc23)C(=O)NC1Cc1c[nH]cn1; InChIKey YNHVZXATNGMVNC-UHFFFAOYSA-N

Synonyms: histidyltryptophyldiketopiperazine

MetaCyc CPD-17378

Formed in:
- 2 ATP + L-Tryptophan + L-Histidine => 2 PPi + 2 AMP + 2 H+ + HTD (rxn42181)
Consumed in:
- O2 + Reduced flavin + HTD <=> 2 H2O + H+ + Flavin + DHTD (rxn40809)
- DMAPP + HTD => PPi + roquefortine D (rxn42622)